S-adenosyl-L-methionine:tyramine N-methyltransferase
KEGG reaction R02384

## Equation
S-Adenosyl-L-methionine + Tyramine <=> S-Adenosyl-L-homocysteine + N-Methyltyramine

## Compounds
- S-Adenosyl-L-methionine (C00019, C15H22N6O5S)
- S-Adenosyl-L-homocysteine (C00021, C14H20N6O5S)
- Tyramine (C00483, C8H11NO)
- N-Methyltyramine (C02442, C9H13NO)

## Substrate-product pairs
- S-Adenosyl-L-methionine / S-Adenosyl-L-homocysteine (RC00003)
- Tyramine / N-Methyltyramine (RC00060)

## Pathways
- Tyrosine metabolism (map00350)
- Metabolic pathways (map01100)

## Enzymes
- tyramine N-methyltransferase (EC 2.1.1.27)

## Cross-references
- RHEA: 14868
